Curated chemical-gene interactions, Comparative Toxicogenomics Database
Organism: Homo sapiens

The compound results in increased activity of protein:
- CASP3, CASP8, CASP9 (PMID 19446247)

The compound results in increased expression of protein:
- BAX (PMID 19446247)

The compound results in decreased expression of protein:
- BCL2 (PMID 19446247)

The compound results in increased cleavage of protein:
- BID (PMID 19446247)

Compound: thiosulfinic acids (MeSH C100040)
